# Beta-galactosidase (GLB1, UniProt P16278)

Organism: Homo sapiens
EC: 3.2.1.23

## Function
Cleaves beta-linked terminal galactosyl residues from gangliosides, glycoproteins, and glycosaminoglycans.

## Reactions catalysed
Lactosylceramide (d18:1/18:0) => Glucosylceramide (d18:1/18:0)
α-Lactose + Water => 2 D-Galactose
Galactan + Water => 2 D-Galactose
Ganglioside GM1 (18:1/20:0) + Water => Ganglioside GM2 (d18:1/24:0) + D-Galactose